Organism: Rubrobacter xylanophilus (strain DSM 9941 / JCM 11954 / NBRC 16129 / PRD-1)

Sub-pathway: pyridoxal 5'-phosphate from pyridoxal
Step 1 of 1: Pyridoxal kinase PdxY, gene pdxY (Rxyl_0612), UniProt Q1AYE5, EC 2.7.1.35
  pyridoxal + ATP = pyridoxal 5'-phosphate + ADP + H(+) [RHEA:10224]
  Cofactors: Mg(2+)
  Evidence for the pathway: by sequence model

Sub-pathway: pyridoxal 5'-phosphate from pyridoxamine 5'-phosphate
Step 1 of 1: Pyridoxine/pyridoxamine 5'-phosphate oxidase, gene pdxH (Rxyl_2372), UniProt Q1ATH8, EC 1.4.3.5
  pyridoxamine 5'-phosphate + O2 + H2O = pyridoxal 5'-phosphate + H2O2 + NH4(+) [RHEA:15817]
  pyridoxine 5'-phosphate + O2 = pyridoxal 5'-phosphate + H2O2 [RHEA:15149]
  Cofactors: FMN
  Evidence for the pathway: by sequence model

Sub-pathway: pyridoxal 5'-phosphate from pyridoxine 5'-phosphate
Step 1 of 1: Pyridoxine/pyridoxamine 5'-phosphate oxidase, gene pdxH (Rxyl_2372), UniProt Q1ATH8, EC 1.4.3.5
  pyridoxamine 5'-phosphate + O2 + H2O = pyridoxal 5'-phosphate + H2O2 + NH4(+) [RHEA:15817]
  pyridoxine 5'-phosphate + O2 = pyridoxal 5'-phosphate + H2O2 [RHEA:15149]
  Cofactors: FMN
  Function: Catalyzes the oxidation of either pyridoxine 5'-phosphate (PNP) or pyridoxamine 5'-phosphate (PMP) into pyridoxal 5'-phosphate (PLP).
  Evidence for the pathway: by sequence model

Pathway: pyridoxal 5'-phosphate salvage (cofactor metabolism) in Rubrobacter xylanophilus (strain DSM 9941 / JCM 11954 / NBRC 16129 / PRD-1).
